TRIP6 (Homo sapiens): relations recorded in PhosphoSitePlus

TRIP6 has its phosphorylation controlled by SRC [PMID 14688263, 15988003, 17591779, 20562096, 20876301, 21437283 and 3 more].